An enzyme class
Reactions measured:
- ATP + H2O <-> Diphosphate + AMP
- H2O + Bis-4-nitrophenyl phosphate <-> 4-Nitrophenyl phosphate + p-Nitrophenol
- H2O + p-Nitrophenylthymidine phosphate <-> dTMP + p-Nitrophenol
- H2O + 4-Nitrophenyl phosphocholine <-> 4-Nitrophenyl phosphate + Choline
- H2O + 4-Nitrophenyl phenyl phosphonate <-> p-Nitrophenol + Phenyl phosphonate
- H2O + 4-Nitrophenyl phenyl phosphonate <-> p-Nitrophenol + Methyl phosphonate
- H2O + 2-Naphthyl methylphosphonate <-> beta-Naphthol + Methyl phosphonate
- H2O + 2-Naphthyl phenyl phosphonate <-> beta-Naphthol + Phenyl phosphonate
- H2O + 4-Nitrophenyl chloromethylphosphonate <-> p-Nitrophenol + Chloromethylphosphonate
- H2O + 2-Naphthyl chloromethylphosphonate <-> beta-Naphthol + Chloromethylphosphonate
- H2O + Adenylyl-3',5'-guanosine <-> GMP + Adenosine
- H2O + Adenylyl-3',5'-adenosine <-> AMP + Adenosine
- H2O + Adenylyl-3',5'-cytidine <-> CMP + Adenosine
- H2O + Cytidylyl-3',5'-uracil <-> UMP + Cytidine
- 6 H2O + U(pU)6 <-> 6 UMP + Uridine
- H2O + p-Nitrophenyl uridine 5'-phosphate <-> UMP + p-Nitrophenol

EC 3.1.4.1, phosphodiesterase I (SABIO-RK enzyme)
Other names: 5'-PDE; 5'NPDE; oligonucleotide 5'-nucleotidohydrolase; 5'-exonuclease; 5'-phosphodiesterase; 5'-nucleotide phosphodiesterase; oligonucleate 5'-nucleotidohydrolase; 5' nucleotide phosphodiesterase/alkaline phosphodiesterase I; 5'-NPDase; 5'-PDase; alkaline phosphodiesterase; nucleotide pyrophosphatase/phosphodiesterase I; orthophosphoric diester phosphohydrolase; PDE I; phosphodiesterase (ambiguous); exonuclease I
Class: Hydrolases > Acting on ester bonds > Phosphoric diester hydrolases